ModelSEED biochemistry: EC 5.-.-

8 reactions.

rxn02321 | L-ribulose-5-phosphate 3-epimerase | L-ribulose-5-phosphate <=> L-Xylulose 5-phosphate | EC 5.-.-.-, 5.1.3.1, 5.1.3.22; dG'0 0.2 +/- 0.2 kcal/mol (openTECR); KEGG R03244; MetaCyc LXULRU5P-RXN; BiGG X5PL3E; Rhea 18497, 18498, 18499, 18500; also called L-xylulose 5-phosphate 3-epimerase; Ribulose Phosphate 3 Epimerase; SgaU; UlaE
rxn08256 | carnitine racemase | Carnitinyl-CoA <=> D-carnitinyl-CoA | EC 5.-.-.-; dG'0 0.0 +/- 0.0 kcal/mol (eQuilibrator); MetaCyc CARNCOARACE-RXN; BiGG CRNCAR; Rhea 30539, 30540, 30541, 30542; also called carnitine-CoA racemase; carnityl-CoA epimerase
rxn08341 | H2NTPEPIM-RXN.c | 7,8-Dihydroneopterin 3'-triphosphate <=> dihydromonapterin-triphosphate | EC 5.-.-.-, 5.1.99.7; dG'0 0.0 +/- 0.0 kcal/mol (eQuilibrator); MetaCyc H2NTPEPIM-RXN; BiGG DHPTPE; Rhea 28346, 28347, 28348, 28349; also called dihydroneopterin triphosphate 2'-epimerase
rxn11775 | D-ribose pyranase | Ribose <=> beta-D-Ribofuranose | EC 5.-.-.-, 5.4.99.-, 5.4.99.62; dG'0 0.7 +/- 0.1 kcal/mol (openTECR); KEGG R08247; MetaCyc RXN0-5304, RXN0-5305; Rhea 25432, 25433, 25434, 25435; also called ribose pyranase
rxn19262 | CARNRACE-RXN.c | D-Carnitine <=> Carnitine | EC 5.-.-.-, 5.1.2.M1; dG'0 0.6 +/- 0.7 kcal/mol (eQuilibrator); MetaCyc CARNRACE-RXN
rxn20718 | R381-RXN.c | N-acetyl-beta-D-mannosamine <=> N-Acetyl-beta-D-glucosamine | EC 5.-.-.-; dG'0 -0.9 +/- 0.1 kcal/mol (openTECR); MetaCyc R381-RXN; also called N-acetyl-beta-D-glucosamine 2-epimerase
rxn25416 | RXN-9172.c | 2-hydroxy-2-(2-methylidenecyclopropyl)butanedioic acid <=> 2-hydroxy-3-(2-methylidenecyclopropyl)butanedioic acid | EC 5.-.-.-; dG'0 1.8 +/- 0.2 kcal/mol (eQuilibrator); MetaCyc RXN-9172
rxn33862 | Ribulose Phosphate 3 Epimerase | L-ribulose-5-phosphate <=> L-Xylulose 5-phosphate | EC 5.-.-.-, 5.1.3.1, 5.1.3.22; dG'0 0.2 +/- 0.2 kcal/mol (openTECR); KEGG R03244; MetaCyc LXULRU5P-RXN; BiGG X5PL3E; Rhea 18497, 18498, 18499, 18500; also called L-ribulose-5-phosphate 3-epimerase; L-xylulose 5-phosphate 3-epimerase; SgaU; UlaE; obsolete duplicate of rxn02321